Curated chemical-gene interactions, Comparative Toxicogenomics Database (part 2 of 2)
Organism: Mus musculus

- PPARA protein affects the reaction [the compound results in increased expression of ARPP19 mRNA] (PMID 28558994)
- PPARA protein affects the reaction [the compound results in increased expression of ATAD3A mRNA] (PMID 28558994)
- [the compound co-treated with Dietary Fats co-treated with Dietary Carbohydrates] results in increased expression of CD36 mRNA (PMID 32991729)
- PPARA gene mutant form inhibits the reaction [the compound results in increased expression of CD36 mRNA] (PMID 28049043)
- PPARA gene mutant form inhibits the reaction [the compound results in increased expression of CIDEC mRNA] (PMID 28049043)
- [perfluorooctanoic acid co-treated with perfluorooctane sulfonic acid co-treated with perfluoro-n-nonanoic acid co-treated with the compound co-treated with ammonium 2,3,3,3-tetrafluoro-2-(heptafluoropropoxy)-propanoate] results in decreased expression of COL14A1 mRNA (PMID 36270329)
- [the compound co-treated with Dietary Fats co-treated with Dietary Carbohydrates] results in increased expression of CYP4A14 mRNA (PMID 32991729)
- [perfluorooctanoic acid co-treated with perfluorooctane sulfonic acid co-treated with perfluoro-n-nonanoic acid co-treated with the compound co-treated with ammonium 2,3,3,3-tetrafluoro-2-(heptafluoropropoxy)-propanoate] affects the expression of DPP4 mRNA (PMID 36270329)
- PPARA protein affects the reaction [the compound results in increased expression of EHHADH mRNA] (PMID 28558994)
- [perfluorooctanoic acid co-treated with perfluorooctane sulfonic acid co-treated with perfluoro-n-nonanoic acid co-treated with the compound co-treated with ammonium 2,3,3,3-tetrafluoro-2-(heptafluoropropoxy)-propanoate] results in decreased expression of ENPEP mRNA (PMID 36270329)
- PPARA protein affects the reaction [the compound results in increased expression of ENTPD5 mRNA] (PMID 28558994)
- [2-chloro-5-nitrobenzanilide co-treated with the compound] results in decreased expression of FABP4 mRNA (PMID 39111555)
- [the compound co-treated with Dietary Fats co-treated with Dietary Carbohydrates] results in increased expression of FABP4 mRNA (PMID 32991729)
- [perfluorooctane sulfonic acid co-treated with perfluorooctanoic acid co-treated with perfluoro-n-nonanoic acid co-treated with the compound co-treated with ammonium 2,3,3,3-tetrafluoro-2-(heptafluoropropoxy)-propanoate] results in increased expression of FABP4 mRNA (PMID 39111555)
- [2-chloro-5-nitrobenzanilide co-treated with the compound] results in decreased expression of FABP5 mRNA (PMID 39111555)
- [2-chloro-5-nitrobenzanilide co-treated with the compound] results in increased expression of FADS2 mRNA (PMID 39111555)
- [the compound co-treated with Dietary Fats co-treated with Dietary Carbohydrates] results in increased expression of FAS mRNA (PMID 32991729)
- [perfluorooctanoic acid co-treated with perfluorooctane sulfonic acid co-treated with perfluoro-n-nonanoic acid co-treated with the compound co-treated with ammonium 2,3,3,3-tetrafluoro-2-(heptafluoropropoxy)-propanoate] results in decreased expression of FECH mRNA (PMID 36270329)
- [the compound co-treated with Dietary Fats co-treated with Dietary Carbohydrates] results in increased expression of GCLC mRNA (PMID 32991729)
- the compound inhibits the reaction [Dietary Fats results in increased expression of GPT protein] (PMID 34464680)
- [perfluorooctanoic acid co-treated with perfluorooctane sulfonic acid co-treated with the compound] inhibits the reaction [Dietary Fats results in increased expression of GPT protein] (PMID 34464680)
- PPARA protein affects the reaction [the compound results in increased expression of GSTM4 mRNA] (PMID 28558994)
- [perfluorooctanoic acid co-treated with perfluorooctane sulfonic acid co-treated with perfluoro-n-nonanoic acid co-treated with the compound co-treated with ammonium 2,3,3,3-tetrafluoro-2-(heptafluoropropoxy)-propanoate] results in decreased expression of HBB-B1 mRNA (PMID 36270329)
- [perfluorooctane sulfonic acid co-treated with perfluorooctanoic acid co-treated with the compound co-treated with perfluorodecanoic acid co-treated with perfluoro-n-heptanoic acid co-treated with perfluoroundecanoic acid co-treated with perfluoro-n-nonanoic acid] results in decreased expression of HSD3B1 mRNA (PMID 39933620)
- [perfluorooctane sulfonic acid co-treated with perfluorooctanoic acid co-treated with the compound co-treated with perfluorodecanoic acid co-treated with perfluoro-n-heptanoic acid co-treated with perfluoroundecanoic acid co-treated with perfluoro-n-nonanoic acid] results in decreased expression of HSD3B1 protein (PMID 39933620)
- [perfluorooctanoic acid co-treated with perfluorooctane sulfonic acid co-treated with perfluoro-n-nonanoic acid co-treated with the compound co-treated with ammonium 2,3,3,3-tetrafluoro-2-(heptafluoropropoxy)-propanoate] results in decreased abundance of IFNG protein (PMID 36270329)
- [perfluorooctanoic acid co-treated with perfluorooctane sulfonic acid co-treated with perfluoro-n-nonanoic acid co-treated with the compound co-treated with ammonium 2,3,3,3-tetrafluoro-2-(heptafluoropropoxy)-propanoate] results in increased abundance of IL6 protein (PMID 36270329)
- PPARA gene mutant form inhibits the reaction [the compound results in increased expression of LIPG mRNA] (PMID 28049043)
- PPARA gene mutant form inhibits the reaction [the compound results in increased expression of LPL mRNA] (PMID 28049043)
- PPARA protein affects the reaction [the compound results in increased expression of MAT2A mRNA] (PMID 28558994)
- [the compound co-treated with Dietary Fats co-treated with Dietary Carbohydrates] results in increased expression of NFE2L2 mRNA (PMID 32991729)
- [the compound co-treated with Dietary Fats co-treated with Dietary Carbohydrates] results in increased expression of NQO1 mRNA (PMID 32991729)
- [2-chloro-5-nitrobenzanilide co-treated with the compound] results in decreased expression of NR1H3 mRNA (PMID 39111555)
- [2-chloro-5-nitrobenzanilide co-treated with the compound] results in decreased expression of PCK1 mRNA (PMID 39111555)
- [2-chloro-5-nitrobenzanilide co-treated with the compound] results in decreased expression of PLIN1 mRNA (PMID 39111555)
- [2-chloro-5-nitrobenzanilide co-treated with the compound] results in decreased expression of PLIN5 mRNA (PMID 39111555)
- [perfluorooctanoic acid co-treated with the compound] results in increased expression of PPARA mRNA (PMID 24374136)
- PPARA gene mutant form inhibits the reaction [the compound results in increased expression of SCD1 mRNA] (PMID 28049043)
- PPARA protein affects the reaction [the compound results in increased expression of SRXN1 mRNA] (PMID 28558994)
- 2-chloro-5-nitrobenzanilide inhibits the reaction [the compound results in increased expression of PPARG mRNA] (PMID 39111555)
- [Dietary Fats co-treated with the compound] affects the expression of PPARG mRNA (PMID 39111555)
- [perfluorooctane sulfonic acid co-treated with perfluorooctanoic acid co-treated with perfluoro-n-nonanoic acid co-treated with the compound co-treated with ammonium 2,3,3,3-tetrafluoro-2-(heptafluoropropoxy)-propanoate] results in increased expression of PPARG mRNA (PMID 39111555)
- [perfluorooctane sulfonic acid co-treated with perfluorooctanoic acid co-treated with the compound co-treated with perfluorodecanoic acid co-treated with perfluoro-n-heptanoic acid co-treated with perfluoroundecanoic acid co-treated with perfluoro-n-nonanoic acid] results in decreased expression of SOD1 mRNA (PMID 39933620)
- [perfluorooctanoic acid co-treated with perfluorooctane sulfonic acid co-treated with perfluoro-n-nonanoic acid co-treated with the compound co-treated with ammonium 2,3,3,3-tetrafluoro-2-(heptafluoropropoxy)-propanoate] affects the expression of TMPRSS2 mRNA (PMID 36270329)

Effects on cell and tissue processes:
- the compound results in decreased amino acid transmembrane transporter activity, in Placenta (PMID 37995155)
- [perfluorooctane sulfonic acid co-treated with perfluorooctanoic acid co-treated with the compound co-treated with perfluorodecanoic acid co-treated with perfluoro-n-heptanoic acid co-treated with perfluoroundecanoic acid co-treated with perfluoro-n-nonanoic acid] affects ATP metabolic process, in Granulosa Cells, Cells, Cultured, Mitochondria (PMID 39933620)
- [[perfluorooctane sulfonic acid co-treated with perfluorooctanoic acid co-treated with the compound co-treated with perfluorodecanoic acid co-treated with perfluoro-n-heptanoic acid co-treated with perfluoroundecanoic acid co-treated with perfluoro-n-nonanoic acid] affects ATP metabolic process] which results in decreased abundance of Adenosine Triphosphate, in Granulosa Cells, Cells, Cultured, Mitochondria (PMID 39933620)
- [perfluorooctanoic acid co-treated with perfluorooctane sulfonic acid co-treated with the compound co-treated with Dietary Fats] affects cellular lipid metabolic process, in Liver (PMID 34464680)
- [[perfluorooctanoic acid co-treated with perfluorooctane sulfonic acid co-treated with the compound co-treated with Dietary Fats] affects cellular lipid metabolic process] which results in increased abundance of Lipids, in Liver (PMID 34464680)
- the compound affects cholesterol homeostasis, in Serum (PMID 29694846)
- [the compound affects cholesterol homeostasis] which results in decreased abundance of Cholesterol, in Serum (PMID 29694846)
- [perfluorooctane sulfonic acid co-treated with perfluorooctanoic acid co-treated with the compound co-treated with perfluorodecanoic acid co-treated with perfluoro-n-heptanoic acid co-treated with perfluoroundecanoic acid co-treated with perfluoro-n-nonanoic acid] affects estrogen secretion, in Granulosa Cells, Cells, Cultured, Extracellular Fluid (PMID 39933620)
- [[perfluorooctane sulfonic acid co-treated with perfluorooctanoic acid co-treated with the compound co-treated with perfluorodecanoic acid co-treated with perfluoro-n-heptanoic acid co-treated with perfluoroundecanoic acid co-treated with perfluoro-n-nonanoic acid] affects estrogen secretion] which results in decreased secretion of Estradiol, in Granulosa Cells, Cells, Cultured, Extracellular Fluid (PMID 39933620)
- 2-chloro-5-nitrobenzanilide inhibits the reaction [the compound results in increased fat cell differentiation], in Bone Marrow, Mesoderm, Cells (PMID 39111555)
- Dietary Fats promotes the reaction [the compound results in increased fat cell differentiation], in Bone Marrow (PMID 39111555)
- the compound promotes the reaction [[1-Methyl-3-isobutylxanthine co-treated with INS1 protein co-treated with Dexamethasone] results in increased fat cell differentiation], in 3T3-L1 Cells (PMID 34800597)
- the compound promotes the reaction [Dietary Fats results in increased fat cell differentiation], in Bone Marrow (PMID 39111555)
- the compound promotes the reaction [Rosiglitazone promotes the reaction [[1-Methyl-3-isobutylxanthine co-treated with INS1 protein co-treated with Dexamethasone] results in increased fat cell differentiation]], in 3T3-L1 Cells (PMID 34800597)
- the compound results in increased fat cell differentiation, in Bone Marrow, Mesoderm, Cells (PMID 39111555)
- the compound results in increased fat cell differentiation, in Bone Marrow (PMID 39111555)
- [perfluorooctane sulfonic acid co-treated with perfluorooctanoic acid co-treated with perfluoro-n-nonanoic acid co-treated with the compound co-treated with ammonium 2,3,3,3-tetrafluoro-2-(heptafluoropropoxy)-propanoate] results in increased fat cell differentiation, in Bone Marrow, Mesoderm, Cells (PMID 39111555)
- [perfluorooctane sulfonic acid co-treated with perfluorooctanoic acid co-treated with perfluoro-n-nonanoic acid co-treated with the compound co-treated with ammonium 2,3,3,3-tetrafluoro-2-(heptafluoropropoxy)-propanoate] results in increased fat cell differentiation, in Bone Marrow (PMID 39111555)
- the compound results in decreased glycerolipid metabolic process, in Placenta (PMID 37315490)
- [[the compound co-treated with Dietary Fats co-treated with Dietary Carbohydrates] affects glycerophospholipid metabolic process] which affects the abundance of Glycerophospholipids, in Serum (PMID 32991729)
- the compound results in decreased labyrinthine layer development, in Placenta (PMID 37315490)
- [the compound co-treated with Dietary Fats] results in increased lipid droplet formation, in Liver (PMID 34464680)
- [perfluorooctanoic acid co-treated with perfluorooctane sulfonic acid co-treated with the compound co-treated with Dietary Fats] results in increased lipid droplet formation, in Liver (PMID 34464680)
- the compound results in decreased lipid homeostasis, in Placenta (PMID 37315490)
- [perfluorooctane sulfonic acid co-treated with perfluorooctanoic acid co-treated with the compound co-treated with perfluorodecanoic acid co-treated with perfluoro-n-heptanoic acid co-treated with perfluoroundecanoic acid co-treated with perfluoro-n-nonanoic acid] affects lipid oxidation, in Granulosa Cells, Cells, Cultured (PMID 39933620)
- [[perfluorooctane sulfonic acid co-treated with perfluorooctanoic acid co-treated with the compound co-treated with perfluorodecanoic acid co-treated with perfluoro-n-heptanoic acid co-treated with perfluoroundecanoic acid co-treated with perfluoro-n-nonanoic acid] affects regulation of mitochondrial membrane potential] which results in increased mitochondrial depolarization, in Granulosa Cells, Cells, Cultured, Mitochondria (PMID 39933620)
- [perfluorooctane sulfonic acid co-treated with perfluorooctanoic acid co-treated with the compound co-treated with perfluorodecanoic acid co-treated with perfluoro-n-heptanoic acid co-treated with perfluoroundecanoic acid co-treated with perfluoro-n-nonanoic acid] results in increased mitochondrial depolarization, in Granulosa Cells, Cells, Cultured, Mitochondria (PMID 39933620)
- the compound results in increased negative regulation of B cell proliferation, in Spleen (PMID 38458531)
- the compound results in increased negative regulation of natural killer cell proliferation, in Spleen (PMID 38458531)
- [perfluorooctane sulfonic acid co-treated with perfluorooctanoic acid co-treated with the compound co-treated with perfluorodecanoic acid co-treated with perfluoro-n-heptanoic acid co-treated with perfluoroundecanoic acid co-treated with perfluoro-n-nonanoic acid] results in decreased oxidative phosphorylation, in Granulosa Cells, Cells, Cultured, Mitochondria (PMID 39933620)
- [[the compound co-treated with Dietary Fats co-treated with Dietary Carbohydrates] affects phosphatidylcholine metabolic process] which affects the abundance of Phosphatidylcholines, in Serum (PMID 32991729)
- [[the compound co-treated with Dietary Fats co-treated with Dietary Carbohydrates] affects phosphatidylethanolamine metabolic process] which affects the abundance of Phosphatidylethanolamines, in Serum (PMID 32991729)
- [the compound co-treated with Dietary Fats] affects positive regulation of adipose tissue development, in Adipose Tissue, White (PMID 32991729)
- the compound results in increased positive regulation of cell size, in Hepatocytes (PMID 28049043)
- the compound results in increased positive regulation of cell size, in Liver, Hepatocytes (PMID 29694846)
- the compound results in increased positive regulation of eosinophil extravasation, in Ear Auricle (PMID 38458531)
- the compound results in increased positive regulation of monocyte extravasation, in Ear Auricle (PMID 38458531)
- the compound results in increased positive regulation of natural killer cell proliferation, in Skin (PMID 38458531)
- the compound results in increased positive regulation of neutrophil extravasation, in Ear Auricle, Skin (PMID 38458531)
- the compound results in increased positive regulation of sequestering of triglyceride, in Liver (PMID 28049043)
- PPARA gene mutant form inhibits the reaction [the compound results in increased positive regulation of sequestering of triglyceride], in Hepatocytes (PMID 28049043)
- the compound results in increased positive regulation of T cell extravasation, in Ear Auricle, Skin (PMID 38458531)
- [perfluorooctane sulfonic acid co-treated with perfluorooctanoic acid co-treated with the compound co-treated with perfluorodecanoic acid co-treated with perfluoro-n-heptanoic acid co-treated with perfluoroundecanoic acid co-treated with perfluoro-n-nonanoic acid] affects progesterone secretion, in Granulosa Cells, Cells, Cultured, Extracellular Fluid (PMID 39933620)
- [[perfluorooctane sulfonic acid co-treated with perfluorooctanoic acid co-treated with the compound co-treated with perfluorodecanoic acid co-treated with perfluoro-n-heptanoic acid co-treated with perfluoroundecanoic acid co-treated with perfluoro-n-nonanoic acid] affects progesterone secretion] which results in decreased secretion of Progesterone, in Granulosa Cells, Cells, Cultured, Extracellular Fluid (PMID 39933620)
- [perfluorooctane sulfonic acid co-treated with perfluorooctanoic acid co-treated with the compound co-treated with perfluorodecanoic acid co-treated with perfluoro-n-heptanoic acid co-treated with perfluoroundecanoic acid co-treated with perfluoro-n-nonanoic acid] affects reactive oxygen species metabolic process, in Granulosa Cells, Cells, Cultured (PMID 39933620)
- [[perfluorooctane sulfonic acid co-treated with perfluorooctanoic acid co-treated with the compound co-treated with perfluorodecanoic acid co-treated with perfluoro-n-heptanoic acid co-treated with perfluoroundecanoic acid co-treated with perfluoro-n-nonanoic acid] affects reactive oxygen species metabolic process] which results in increased abundance of Reactive Oxygen Species, in Granulosa Cells, Cells, Cultured (PMID 39933620)
- the compound affects regulation of alternative mRNA splicing, via spliceosome, in Placenta (PMID 37995155)
- [perfluorooctane sulfonic acid co-treated with perfluorooctanoic acid co-treated with the compound co-treated with perfluorodecanoic acid co-treated with perfluoro-n-heptanoic acid co-treated with perfluoroundecanoic acid co-treated with perfluoro-n-nonanoic acid] affects regulation of mitochondrial membrane potential, in Granulosa Cells, Cells, Cultured, Mitochondria (PMID 39933620)
- the compound affects regulation of phospholipid metabolic process, in Placenta (PMID 37315490)
- [[the compound co-treated with Dietary Fats co-treated with Dietary Carbohydrates] affects sphingomyelin metabolic process] which affects the abundance of Sphingomyelins, in Serum (PMID 32991729)
- [perfluorooctane sulfonic acid co-treated with perfluorooctanoic acid co-treated with the compound co-treated with perfluorodecanoic acid co-treated with perfluoro-n-heptanoic acid co-treated with perfluoroundecanoic acid co-treated with perfluoro-n-nonanoic acid] results in decreased superoxide dismutase activity, in Granulosa Cells, Cells, Cultured (PMID 39933620)
- [[the compound co-treated with Dietary Fats co-treated with Dietary Carbohydrates] affects triglyceride metabolic process] which affects the abundance of Triglycerides, in Serum (PMID 32991729)
- [perfluorooctanoic acid co-treated with perfluorooctane sulfonic acid co-treated with the compound co-treated with Dietary Fats] affects triglyceride metabolic process, in Liver (PMID 34464680)
- [[perfluorooctanoic acid co-treated with perfluorooctane sulfonic acid co-treated with the compound co-treated with Dietary Fats] affects triglyceride metabolic process] which results in increased abundance of Triglycerides, in Liver (PMID 34464680)
- [perfluorooctanoic acid co-treated with perfluorooctane sulfonic acid co-treated with the compound] inhibits the reaction [[Dietary Fats affects triglyceride metabolic process] which results in increased abundance of Triglycerides], in Liver (PMID 34464680)

Compound: perfluorohexanesulfonic acid (MeSH C471071)
